# Calreticulin-LRP1 mediated recognition and engulfment
KEGG network element N01764, Homo sapiens
Type: Reference

[Definition]
CALR -> LRP1,(C1QA,C1QB,C1QC) -> GULP1

[Steps]
(1) CALR activates LRP1,(C1QA,C1QB,C1QC) (LRP1, (C1QA, C1QB, C1QC)).
(2) LRP1,(C1QA,C1QB,C1QC) activates GULP1.

[Genes]
  CALR; calreticulin (GeneID 811)
  LRP1; LDL receptor related protein 1 (GeneID 4035)
  C1QA; complement C1q A chain (GeneID 712)
  C1QB; complement C1q B chain (GeneID 713)
  C1QC; complement C1q C chain (GeneID 714)
  GULP1; GULP PTB domain containing engulfment adaptor 1 (GeneID 51454)

[Network maps]
  Efferocytosis (nt06535)

[Pathways]
  Efferocytosis (hsa04148)

[References]
  Park SY and Kim IS. Engulfment signals and the phagocytic machinery for apoptotic cell clearance. Exp Mol Med 49:e331 (2017) doi:10.1038/emm.2017.52
  Osman R et al. Calreticulin Release at an Early Stage of Death Modulates the Clearance by Macrophages of Apoptotic Cells. Front Immunol 8:1034 (2017) doi:10.3389/fimmu.2017.01034
  Wahler A et al. Engulfment adaptor phosphotyrosine-binding-domain-containing 1 (GULP1) is a nucleocytoplasmic shuttling protein and is transactivationally active together  with low-density lipoprotein receptor-related protein 1 (LRP1). Biochem J 450:333-43 (2013) doi:10.1042/BJ20121100
